Data on one enzyme class from the literature (BRENDA) (part 9 of 11)
Reaction: isocitrate + NADP+ = 2-oxoglutarate + CO2 + NADPH + H+
Natural substrates and products in Nicotiana tabacum: isocitrate + NADP+ -> 2-oxoglutarate + NADPH + H+ + CO2 [Galvez 1995, Galvez 1994, McKinnon 2009]
Substrates and products in Nicotiana tabacum: D-isocitrate + NADP+ <=> 2-oxoglutarate + CO2 + NADPH [Galvez 1994]
Cofactors in Nicotiana tabacum: NADP+ [Galvez 1995, Galvez 1994, McKinnon 2009]
KM in Nicotiana tabacum: 0.007 mM for NADP+ (Mg2+-dependent reaction, ICDH2) [Galvez 1994]; 0.0075 mM for NADP+ (Mg2+-dependent reaction, ICDH1) [Galvez 1994]; 0.012 mM for Mg2+ (Mg2+-dependent reaction, ICDH2) [Galvez 1994]; 0.013 mM for Mg2+ (Mg2+-dependent reaction, ICDH1) [Galvez 1994]; 0.028 mM for D-isocitrate (Mg2+-dependent reaction, ICDH2) [Galvez 1994]; 0.028 mM for D-isocitrate (chloroplastic enzyme, at pH 7.5 and 30°C) [Galvez 1994]; 0.041 mM for D-isocitrate (Mg2+-dependent reaction, ICDH1) [Galvez 1994]; 0.041 mM for D-isocitrate (cytosolic enzyme, at pH 7.5 and 30°C) [Galvez 1994]
Specific activity in Nicotiana tabacum: 18.6 µmol/min/mg (ICDH2) [Galvez 1994]; 50 µmol/min/mg (ICDH1) [Galvez 1994]
Localisation in Nicotiana tabacum: cytosol [Galvez 1995]; chloroplast (ICDH2) [Galvez 1994]; cytosol (ICDH1) [Galvez 1994]; chloroplast [McKinnon 2009]; mitochondrion [McKinnon 2009]
Source tissue in Nicotiana tabacum: leaf [Galvez 1994, McKinnon 2009]
Molecular weight in Nicotiana tabacum: 117000 Da (gel filtration, ICDH1) [Galvez 1994]; 136000 Da (gel filtration, ICDH2) [Galvez 1994]
Cloning in Nicotiana tabacum: expression in Escherichia coli [Galvez 1995]; NADP+-ICDH contains two different translational ATG start sites, fusion of mitochondrial and chloroplastic targeting signals to YFP reporter, and transient expression in Nicotiana tabacum using Agrobacterium tumefaciens transfection method. The chloroplast-tageting signal constructs are localizes in the chloroplast, while the mitochondrial constructs are localized in either in mitochondria and chloroplasts, due to an 50 amino acid additional part that is added in expression in cultivars Xanthi and Petit Havana [McKinnon 2009]
Natural substrates and products in Bos taurus: isocitrate + NADP+ -> 2-oxoglutarate + NADPH + H+ + CO2 [Macfarlane 1977a, Macfarlane 1977b, Farrell 1980]
Cofactors in Bos taurus: NADPH [Macfarlane 1977a, Macfarlane 1977b]; NADP+ [Farrell 1980]
Metals and ions in Bos taurus: Cd2+ (absolute requirement for divalent cations) [Farrell 1980]; Co2+ (absolute requirement for divalent cations) [Farrell 1980]; Mg2+ (absolute requirement for divalent cations) [Farrell 1980]; Mn2+ (absolute requirement for divalent cations) [Farrell 1980]; Zn2+ (absolute requirement for divalent cations) [Farrell 1980]
Inhibitors (-) in Bos taurus: glyoxylate (plus oxaloacetate) [Farrell 1980]; p-chloromercuribenzoate [Farrell 1980]
KM in Bos taurus: 0.011 mM for NADP+ [Farrell 1980]
Localisation in Bos taurus: cytosol [Macfarlane 1977a, Macfarlane 1977b]; mitochondrion [Macfarlane 1977a, Macfarlane 1977b]
Source tissue in Bos taurus: heart [Macfarlane 1977a, Macfarlane 1977b]; liver [Macfarlane 1977b]; mammary gland [Farrell 1980]
Subunits in Bos taurus: dimer (alpha2, 2 * 45000, SDS-PAGE) [Macfarlane 1977b]
Molecular weight in Bos taurus: 90000 Da (gel filtration, ultracentrifugation, PAGE) [Macfarlane 1977a, Macfarlane 1977b]; 45000 Da (alpha2, 2 * 45000, SDS-PAGE) [Macfarlane 1977b]; 55000 Da (PAGE) [Farrell 1980]
pH optimum in Bos taurus: 7.2-8.2 [Farrell 1980]
pH range in Bos taurus: 6-9.5 [Farrell 1980]
pH stability in Bos taurus: 6 [Farrell 1980]
Stability in Bos taurus: stabilization by dithiothreitol [Farrell 1980]
Storage in Bos taurus: 2°C, several weeks [Macfarlane 1977a]
Natural substrates and products in Bacillus sp. (in: Bacteria): isocitrate + NADP+ -> 2-oxoglutarate + NADPH + H+ + CO2 [Shikata 1988]
Cofactors in Bacillus sp. (in: Bacteria): NADP+ [Shikata 1988]
Metals and ions in Bacillus sp. (in: Bacteria): Cd2+ (absolute requirement for divalent cations) [Shikata 1988]; Co2+ (absolute requirement for divalent cations) [Shikata 1988]; Mg2+ (absolute requirement for divalent cations) [Shikata 1988]; Mn2+ (absolute requirement for divalent cations) [Shikata 1988]; Zn2+ (absolute requirement for divalent cations) [Shikata 1988]
Inhibitors (-) in Bacillus sp. (in: Bacteria): 3-phosphoglycerate [Shikata 1988]; ATP [Shikata 1988]; cis-aconitate [Shikata 1988]; Cu2+ [Shikata 1988]; glyceraldehyde-3-phosphate [Shikata 1988]; Hg2+ [Shikata 1988]; N-ethylmaleimide [Shikata 1988]; NADPH [Shikata 1988]; oxaloacetate [Shikata 1988]; p-chloromercuribenzoate [Shikata 1988]; phosphoenolpyruvate [Shikata 1988]
KM in Bacillus sp. (in: Bacteria): 0.0073 mM for NADP+ [Shikata 1988]
Molecular weight in Bacillus sp. (in: Bacteria): 90000 Da (gel filtration) [Shikata 1988]
pH optimum in Bacillus sp. (in: Bacteria): 7.9-8.4 [Shikata 1988]
Temperature optimum in Bacillus sp. (in: Bacteria): 75 °C [Shikata 1988]
pH stability in Bacillus sp. (in: Bacteria): 8-10 [Shikata 1988]
Thermal stability in Bacillus sp. (in: Bacteria): 45 °C [Shikata 1988]
Substrates and products in Saccharopolyspora erythraea: DL-isocitrate + NADP+ -> 2-oxoglutarate + CO2 + NADPH [Alvarado 2003]
Cofactors in Saccharopolyspora erythraea: NADP+ (preferred cofactor) [Alvarado 2003]
Metals and ions in Saccharopolyspora erythraea: Mg2+ (requirement for divalent cations) [Alvarado 2003]; Mn2+ (requirement for divalent cations, preferred metal ion) [Alvarado 2003]
Inhibitors (-) in Saccharopolyspora erythraea: 2-oxoglutarate (60% inhibition at 1 mM) [Alvarado 2003]; ADP (20% inhibition at 1 mM) [Alvarado 2003]; ATP (50% inhibition at 1 mM) [Alvarado 2003]; Citric acid (50% inhibition at 1 mM) [Alvarado 2003]; glyoxalate (20% inhibition at 1 mM, presence of 1 mM oxaloacetate results in 50% inhibition) [Alvarado 2003]; GTP (10% inhibition at 1 mM) [Alvarado 2003]; no inhibition by phosphoenolpyruvate, fructose 1,6-bisphosphate, and pyruvate [Alvarado 2003]; oxaloacetate (25% inhibition at 1 mM, presence of 1 mM glyoxalate results in 50% inhibition) [Alvarado 2003]
KM in Saccharopolyspora erythraea: 0.000028 mM for NADP+ (pH 7.5, 30°C) [Alvarado 2003]; 0.00013 mM for DL-isocitrate (pH 7.5, 30°C) [Alvarado 2003]
Specific activity in Saccharopolyspora erythraea: activity in cell free enzyme extracts of cells grown on diffeent carbon sources [Alvarado 2003]; 0.75 µmol/min/mg (cell free enzyme extracts of cells grown on glucose, best carbon source) [Alvarado 2003]
Source tissue in Saccharopolyspora erythraea: growth-associated specific activity profile, dextrose or fructose are preferred before lactose as sole carbon source [Alvarado 2003]
Subunits in Saccharopolyspora erythraea: dimer (2 * 60000, SDS-PAGE) [Alvarado 2003]
Molecular weight in Saccharopolyspora erythraea: 60000 Da (2 * 60000, SDS-PAGE) [Alvarado 2003]; 130000 Da (native PAGE) [Alvarado 2003]
pH optimum in Saccharopolyspora erythraea: 7.5 [Alvarado 2003]
Temperature optimum in Saccharopolyspora erythraea: 30 °C [Alvarado 2003]
Natural substrates and products in Plasmodium falciparum: D-isocitrate + NADP+ -> 2-oxoglutarate + CO2 + NADPH (enzyme is an integral part of the mitochondrial TCA cycle, and it is involved in providing NADPH for reductive reactions in the cell) [Wrenger 2003]
Substrates and products in Plasmodium falciparum: D-isocitrate + NADP+ -> 2-oxoglutarate + CO2 + NADPH [Wrenger 2003]
Cofactors in Plasmodium falciparum: NADP+ (specific for, no activity with NAD+) [Wrenger 2003]
Metals and ions in Plasmodium falciparum: Co2+ (dependent on divalent metal ions) [Wrenger 2003]; Mg2+ (dependent on divalent metal ions, preferred metal ion) [Wrenger 2003]; Mn2+ (dependent on divalent metal ions) [Wrenger 2003]
Activators (+) in Plasmodium falciparum: applied oxidative stress leads to upregulation of enzyme expression in erythrocytic stages [Wrenger 2003]
KM in Plasmodium falciparum: 0.013 mM for Mg2+ (recombinant enzyme, pH 8.0, 30°C) [Wrenger 2003]; 0.022 mM for Mn2+ (recombinant enzyme, pH 8.0, 30°C) [Wrenger 2003]; 0.04 mM for D-isocitrate (recombinant enzyme, pH 8.0, 30°C) [Wrenger 2003]; 0.09 mM for NADP+ (recombinant enzyme, pH 8.0, 30°C) [Wrenger 2003]
kcat in Plasmodium falciparum: 138 s-1 for NADP+ (recombinant enzyme, pH 8.0, 30°C) [Wrenger 2003]; 138 s-1 for D-isocitrate (recombinant enzyme, pH 8.0, 30°C) [Wrenger 2003]
Specific activity in Plasmodium falciparum: 162 µmol/min/mg (purified recombinant enzyme) [Wrenger 2003]
Localisation in Plasmodium falciparum: mitochondrion [Wrenger 2003]
Subunits in Plasmodium falciparum: dimer (2 * 51000, about, recombinant enzyme, SDS-PAGE) [Wrenger 2003]
Molecular weight in Plasmodium falciparum: 51000 Da (2 * 51000, about, recombinant enzyme, SDS-PAGE) [Wrenger 2003]; 90000 Da (recombinant enzyme, gel filtration) [Wrenger 2003]
pH optimum in Plasmodium falciparum: 8 [Wrenger 2003]
Temperature optimum in Plasmodium falciparum: 30 °C (assay at) [Wrenger 2003]
Cloning in Plasmodium falciparum: DNA and amino acid sequence determination and analysis, expression as Strep-tagged protein in Escherichia coli BLR(DE3) exclusively in inclusion bodies, removal of 27 amino acids from the N-terminus results in expression of partially soluble protein [Wrenger 2003]
Purification in Plasmodium falciparum: recombinant soluble enzyme from Escherichia coli [Wrenger 2003]
Natural substrates and products in Colwellia maris: isocitrate + NADP+ -> 2-oxoglutarate + CO2 + NADPH + H+ [Nagai 2020]
Cofactors in Colwellia maris: NADP+ [Nagai 2020]
Metals and ions in Colwellia maris: Mg2+ (2 mM used in assay conditions) [Nagai 2020]; Mn2+ (0.67 mM used in assay conditions) [Nagai 2020]
KM in Colwellia maris: 0.04666 mM for isocitrate (mutant enzyme E596L, at pH 8.0 and 20°C) [Nagai 2020]; 0.06 mM for isocitrate (wild type enzyme, at pH 8.0 and 20°C) [Nagai 2020]; 0.06742 mM for isocitrate (mutant enzyme A741S, at pH 8.0 and 20°C) [Nagai 2020]
kcat in Colwellia maris: 69.88 s-1 for isocitrate (wild type enzyme, at pH 8.0 and 20°C) [Nagai 2020]; 82.47 s-1 for isocitrate (mutant enzyme A741S, at pH 8.0 and 20°C) [Nagai 2020]; 89.04 s-1 for isocitrate (mutant enzyme E596L, at pH 8.0 and 20°C) [Nagai 2020]
kcat/KM in Colwellia maris: 1164 mM-1 s-1 for isocitrate (wild type enzyme, at pH 8.0 and 20°C) [Nagai 2020]; 1227 mM-1 s-1 for isocitrate (mutant enzyme A741S, at pH 8.0 and 20°C) [Nagai 2020]; 1914 mM-1 s-1 for isocitrate (mutant enzyme E596L, at pH 8.0 and 20°C) [Nagai 2020]
Variants in Colwellia maris: A741S (the mutant exhibits higher specific activity and thermostability than the wild type enzyme) [Nagai 2020]; E538L (the mutant exhibits higher thermostability than wild type enzyme) [Nagai 2020]; E596L (the mutant exhibits higher specific activity and thermostability than the wild type enzyme) [Nagai 2020]
Subunits in Colwellia maris: monomer (1 * 80000, His-tagged enzyme, SDS-PAGE) [Nagai 2020]
Temperature optimum in Colwellia maris: 30 °C [Nagai 2020]
Thermal stability in Colwellia maris: 30-50 °C (after incubation at 25°C and 30°C, the enzyme activity loses 31% and 69% of ist activity, respectively, and no activity is detected after incubation at 50°C) [Nagai 2020]
Cloning in Colwellia maris: expressed in enzyme-defective Escherichia coli strain DEK2004 [Nagai 2020]
Purification in Colwellia maris: Ni-NTA agarose column chromatography [Nagai 2020]
Natural substrates and products in Thermus thermophilus: isocitrate + NADP+ -> 2-oxoglutarate + NADPH + H+ + CO2 [Saiki 1975]; isocitrate + NADP+ <=> oxalosuccinate + NADPH + H+ [Kumar 2014]; oxalosuccinate <=> 2-oxoglutarate + CO2 [Kumar 2014]
Substrates and products in Thermus thermophilus: (2R,3S)-isocitrate + NADP+ -> 2-oxoglutarate + CO2 + NADPH [Ishii 2008]; the isocitrate molecule is located at the active site, and interacts with residues at the cleft between the large and small domain. The catalytic triad residues Lys191, Asp248 and Tyr144 are conserved and interact with isocitrate [Kumar 2014]
Cofactors in Thermus thermophilus: NADP+ [Saiki 1975, Ishii 2008]; NADP+ (binding site structure) [Kumar 2014]; NADPH [Kumar 2014]
Inhibitors (-) in Thermus thermophilus: glyoxylate (plus oxaloacetate) [Saiki 1975]
Function in Thermus thermophilus: evolution (the overall fold of the enzyme protein is resolved into large domain, small domain and a clasp domain. The monomeric structure reveals also a terminal domain involved in dimerization, a very unique domain when compared to other IDHs. The small domain and clasp domain show significant differences when compared to other IDHs of the same subfamily. The structure of TtIDH reveals the absence of helix at the clasp domain, which is mainly involved in oligomerization in other IDHs. Also, helices/beta sheets are absent in the small domain, when compared to other IDHs of the same subfamily. The overall TtIDH structure exhibits a closed conformation with the conserved catalytic triad residues Tyr144, Asp248, and Lys191. Oligomerization of the protein is determined using interface area and subunitsubunit interactions between protomers. The TtIDH structure with the terminal domain may be categorized as a first structure of a type IV subfamily) [Kumar 2014]
Subunits in Thermus thermophilus: the overall fold of the enzyme protein is resolved into large domain, small domain and a clasp domain. The monomeric structure reveals also a unique terminal domain involved in dimerization. The overall TtIDH structure exhibits a closed conformation with the conserved catalytic triad residues Tyr144, Asp248, and Lys191. Oligomerization of the protein is determined using interface area and subunitsubunit interactions between protomers [Kumar 2014]
Molecular weight in Thermus thermophilus: 54200 Da (calculated from amino acid sequence) [Ishii 2008]
Temperature range in Thermus thermophilus: 30-80 °C [Saiki 1975]
Thermal stability in Thermus thermophilus: 70 °C [Saiki 1975]
Crystal structure in Thermus thermophilus: sitting and hanging drop vapour diffusion method, using 100 mM cacodylate and 1.4 M sodium acetate, 10 mM citric acid , and 10 mM MnCl2, at pH 6.5-7.8 and 25°C [Ishii 2008]; enzyme in ternary complex with citrate and cofactor NADP+, X-ray diffraction structure determination and analysis at 1.80 A resolution [Kumar 2014]
Cloning in Thermus thermophilus: expressed in Escherichia coli strain MV1190 [Ishii 2008]
Natural substrates and products in Phormidium laminosum: isocitrate + NADP+ -> 2-oxoglutarate + NADPH + H+ + CO2 [Pardo 1999]
Cofactors in Phormidium laminosum: NADP+ [Pardo 1999]
Metals and ions in Phormidium laminosum: Mn2+ (absolute requirement for divalent cations) [Pardo 1999]
Inhibitors (-) in Phormidium laminosum: 2-oxoglutarate (substrate inhibition) [Pardo 1999]; 5'-ADP [Pardo 1999]; ATP [Pardo 1999]; NADPH [Pardo 1999]
KM in Phormidium laminosum: 0.022 mM for D,L-isocitrate (Mn2+-dependent reaction) [Pardo 1999]; 0.024 mM for Mn2+ (Mn2+-dependent reaction) [Pardo 1999]; 0.032 mM for NADP+ (Mg2+-dependent reaction) [Pardo 1999]; 0.05 mM for NADP+ (Mn2+-dependent reaction) [Pardo 1999]; 0.07 mM for D,L-isocitrate (Mg2+-dependent reaction) [Pardo 1999]; 0.159 mM for Mg2+ (Mg2+-dependent reaction) [Pardo 1999]
Specific activity in Phormidium laminosum: 500 µmol/min/mg [Pardo 1999]
Subunits in Phormidium laminosum: dimer (alpha2, 2 * 53000, SDS-PAGE) [Pardo 1999]
Molecular weight in Phormidium laminosum: 53000 Da (alpha2, 2 * 53000, SDS-PAGE) [Pardo 1999]; 107000 Da (gel filtration) [Pardo 1999]
pH optimum in Phormidium laminosum: 8.5 [Pardo 1999]
Temperature optimum in Phormidium laminosum: 55 °C [Pardo 1999]
Temperature range in Phormidium laminosum: 25-65 °C [Pardo 1999]
Thermal stability in Phormidium laminosum: 50 °C (fully stable) [Pardo 1999]
Natural substrates and products in Aeropyrum pernix: isocitrate + NADP+ -> 2-oxoglutarate + CO2 + NADPH + H+ [Steen 2001]
Substrates and products in Aeropyrum pernix: isocitrate + NADP+ -> 2-oxoglutarate + CO2 + NADPH + H+ [Karlström 2010, Karlström 2005]
Cofactors in Aeropyrum pernix: NADP+ [Jeong 2004]
KM in Aeropyrum pernix: 0.0444 mM for NADP+ (pH 8.0, 70°C) [Steen 2001]
Variants in Aeropyrum pernix: R211M (disruption of the seven-membered inter-domain ionic network. In wild-type enzyme the unfolding and folding transitions occurrs at slightly different denaturant concentrations even after prolonged equilibration time. The difference between the folding and the unfolding profiles is decreased in the mutant R211M) [Karlström 2010]
Subunits in Aeropyrum pernix: dimer (dissociation from dimer to monomer at pH 3.0) [Karlström 2010]; monomer (dissociation from dimer to monomer at pH 3.0) [Karlström 2010]; homodimer (2 * 47900, calculated from sequence) [Steen 2001]; homodimer [Karlström 2005]
Molecular weight in Aeropyrum pernix: 47900 Da (2 * 47900, calculated from sequence) [Steen 2001]; 70000 Da (analytical ultracentrifugation) [Steen 2001]
pH optimum in Aeropyrum pernix: 7.5 (assay at) [Karlström 2010]
Temperature optimum in Aeropyrum pernix: 50 °C (assay at) [Karlström 2010]; 95 °C (above) [Steen 2001]
Thermal stability in Aeropyrum pernix: thermal denaturation is an irreversible process [Steen 2001]; 110 °C (the Tm-value is 109.9°C) [Steen 2001]
Stability in Aeropyrum pernix: the inter-domain ionic network might be responsible for additional stabilization through a significant kinetic barrier in the unfolding pathway that can explain the larger difference observed between the folding and unfolding transitions of the wild type comparted to the mutant enzyme R211M [Karlström 2010]
Crystal structure in Aeropyrum pernix: crystal structures of a native enzyme at 2.2 A, a pseudo-native enzyme at 2.1 A, and of the enzyme in complex with NADP+, Ca2+ and D-isocitrate at 2.3 A [Karlström 2005]; crystallization is carried out by the hanging-drop method at 20°C [Jeong 2004]
Natural substrates and products in Bombyx mori: isocitrate + NADP+ -> 2-oxoglutarate + NADPH + H+ + CO2 [Miake 1977]
Metals and ions in Bombyx mori: Co2+ (absolute requirement for divalent cations) [Miake 1977]; Mg2+ (absolute requirement for divalent cations) [Miake 1977]; Mn2+ (absolute requirement for divalent cations) [Miake 1977]
Inhibitors (-) in Bombyx mori: 2-oxoglutarate (substrate inhibition) [Miake 1977]; adenosine-3',5'-cyclic monophosphate [Miake 1977]; Ag+ (decarboxylation of isocitrate and oxalosuccinate) [Miake 1977]; citrate [Miake 1977]; Maleate [Miake 1977]; monoiodoacetate [Miake 1977]; oxaloacetate [Miake 1977]; p-chloromercuribenzoate [Miake 1977]; Zn2+ [Miake 1977]
Source tissue in Bombyx mori: pupa [Miake 1977]
Molecular weight in Bombyx mori: 86000 Da (gel filtration) [Miake 1977]
pH optimum in Bombyx mori: 6.6 (2-oxoglutarate + CO2 + NADPH) [Miake 1977]; 7.8 (isocitrate + NADP+) [Miake 1977]
Temperature optimum in Bombyx mori: 23 °C [Miake 1977]
Thermal stability in Bombyx mori: 45 °C [Miake 1977]
Storage in Bombyx mori: -20°C, 6 months, 10% loss of activity [Miake 1977]
Natural substrates and products in Thermotoga maritima: isocitrate + NADP+ -> 2-oxoglutarate + CO2 + NADPH + H+ [Steen 2001]
Substrates and products in Thermotoga maritima: isocitrate + NADP+ -> 2-oxoglutarate + CO2 + NADPH + H+ (low activity with NAD+. Km-value for NAD+ is about 140fold higher than the KM-value for NADP+) [Steen 2001]
KM in Thermotoga maritima: 0.0552 mM for NADP+ (pH 8.0, 70°C, Km-value for NAD+ is about 140fold higher than the KM-value for NADP+) [Steen 2001]
Variants in Thermotoga maritima: D389N (reduction in apparent melting temperature by 21.8°C compared to wild-type) [Karlstroem 2006]; F205M (reduction in apparent melting temperature by 3.5°C compared to wild-type) [Karlstroem 2006]; R186M (no change in apparent melting temperature compared to wild-type) [Karlstroem 2006]
Subunits in Thermotoga maritima: dimer (and tetramer, crystallization data and analytical ultracentrifugation) [Karlstroem 2006]; tetramer (and dimer, crystallization data and analytical ultracentrifugation) [Karlstroem 2006]; dimer (2 * 45400, equilibrium of dimeric and tetrameric species, calculated from sequence) [Steen 2001]; tetramer (4 * 45400, equilibrium of dimeric and tetrameric species, calculated from sequence) [Steen 2001]
Molecular weight in Thermotoga maritima: 45400 Da (2 * 45400, equilibrium of dimeric and tetrameric species, calculated from sequence) [Steen 2001]; 45400 Da (4 * 45400, equilibrium of dimeric and tetrameric species, calculated from sequence) [Steen 2001]; 68000 Da (dimer, analytical ultracentrifugation) [Steen 2001]; 174000 Da (tetramer, analytical ultracentrifugation) [Steen 2001]
Temperature optimum in Thermotoga maritima: 90 °C [Steen 2001]
Thermal stability in Thermotoga maritima: thermal denaturation is an irreversible process [Steen 2001]; 98 °C (the Tm-value is 98.3°C) [Steen 2001]
Crystal structure in Thermotoga maritima: dimeric apoform [Karlstroem 2006]
Natural substrates and products in Staphylococcus aureus: isocitrate + NADP+ -> 2-oxoglutarate + CO2 + NADPH + H+ [Prasad 2013]
Cofactors in Staphylococcus aureus: NADP+ (dependent on) [Prasad 2013]; NADP+ [Prasad 2014]
KM in Staphylococcus aureus: 0.0082 mM for isocitrate (recombinant enzyme, pH 7.5, 30°C) [Prasad 2013]; 0.0675 mM for NADP+ (recombinant enzyme, pH 7.5, 30°C) [Prasad 2013]
Function in Staphylococcus aureus: physiological function (isocitrate dehydrogenase plays pivotal role in the growth and pathogenesis of the bacteria) [Prasad 2013]; three-dimensional structure modelling, isocitrate substrate docking, overview [Prasad 2014]; physiological function (the enzyme dictates the flow of carbon as part of the Krebs cycle thereby controlling the virulence and biofilm formation) [Prasad 2014]
Localisation in Staphylococcus aureus: cytosol [Prasad 2013]
Subunits in Staphylococcus aureus: x * 40000, SDS-PAGE [Prasad 2013]; three-dimensional structure modelling, structure comparison with the human enzyme, PDB IDs 1T09 and 1T0L, overview [Prasad 2014]
Molecular weight in Staphylococcus aureus: 40000 Da (x * 40000, SDS-PAGE) [Prasad 2013]
pH optimum in Staphylococcus aureus: 7.5 (assay at) [Prasad 2013]
Temperature optimum in Staphylococcus aureus: 30 °C (assay at) [Prasad 2013]
Cloning in Staphylococcus aureus: gene idh, DNA and amino acid sequence determination and analysis, phylogenetic analysis, recombinant expression of His-tagged enzyme in Escherichia coli strain DH5alpha [Prasad 2013]; DNA and amino acid sequence analysis [Prasad 2014]
Purification in Staphylococcus aureus: recombinant His-tagged enzyme from Escherichia coli strain DH5alpha by nickel affinity chromatography [Prasad 2013]
Natural substrates and products in Pseudomonas psychrophila: isocitrate + NADP+ -> 2-oxoglutarate + CO2 + NADPH + H+ [Nagai 2020]
Cofactors in Pseudomonas psychrophila: NADP+ [Nagai 2020]
Metals and ions in Pseudomonas psychrophila: Mg2+ (2 mM used in assay conditions) [Nagai 2020]; Mn2+ (0.67 mM used in assay conditions) [Nagai 2020]
KM in Pseudomonas psychrophila: 0.01558 mM for isocitrate (mutant enzyme L594E, at pH 8.0 and 20°C) [Nagai 2020]; 0.02008 mM for isocitrate (wild type enzyme, at pH 8.0 and 20°C) [Nagai 2020]
kcat in Pseudomonas psychrophila: 136.85 s-1 for isocitrate (wild type enzyme, at pH 8.0 and 20°C) [Nagai 2020]; 158.91 s-1 for isocitrate (mutant enzyme L594E, at pH 8.0 and 20°C) [Nagai 2020]
kcat/KM in Pseudomonas psychrophila: 6810 mM-1 s-1 for isocitrate (wild type enzyme, at pH 8.0 and 20°C) [Nagai 2020]; 101970 mM-1 s-1 for isocitrate (mutant enzyme L594E, at pH 8.0 and 20°C) [Nagai 2020]
Variants in Pseudomonas psychrophila: L536E (the mutant is more thermolabile than wild type enzyme) [Nagai 2020]; L594E (the mutant is more thermolabile than wild type enzyme and has a lower specific activity at temperatures over 45°C) [Nagai 2020]; S739A (the mutant is more thermolabile than wild type enzyme) [Nagai 2020]
Subunits in Pseudomonas psychrophila: monomer (1 * 80000, His-tagged enzyme, SDS-PAGE) [Nagai 2020]
Temperature optimum in Pseudomonas psychrophila: 50 °C [Nagai 2020]
Thermal stability in Pseudomonas psychrophila: 40-70 °C (after incubation at temperatures up to 40°C, the wild type enzyme maintains its activity, but its residual activity is decreased by incubation at over 45°C and is lost after incubation at 70°C) [Nagai 2020]
Cloning in Pseudomonas psychrophila: expressed in enzyme-defective Escherichia coli strain DEK2004 [Nagai 2020]
Purification in Pseudomonas psychrophila: Ni-NTA agarose column chromatography [Nagai 2020]
Natural substrates and products in Mycolicibacterium phlei: isocitrate + NADP+ -> 2-oxoglutarate + NADPH + H+ + CO2 [Dhariwal 1987]
Cofactors in Mycolicibacterium phlei: NADP+ [Dhariwal 1987]
Metals and ions in Mycolicibacterium phlei: Mg2+ (absolute requirement for divalent cations) [Dhariwal 1987]; Mn2+ (absolute requirement for divalent cations) [Dhariwal 1987]; Zn2+ (absolute requirement for divalent cations) [Dhariwal 1987]
Inhibitors (-) in Mycolicibacterium phlei: 2-mercaptoethanol [Dhariwal 1987]; dithiothreitol [Dhariwal 1987]; glutathione [Dhariwal 1987]; glyoxylate (plus oxaloacetate) [Dhariwal 1987]; Hg2+ [Dhariwal 1987]; monoiodoacetate [Dhariwal 1987]; Oxalomalate [Dhariwal 1987]; p-chloromercuribenzoate [Dhariwal 1987]
KM in Mycolicibacterium phlei: 0.053 mM for NADP+ [Dhariwal 1987]; 0.074 mM for D,L-isocitrate [Dhariwal 1987]
Specific activity in Mycolicibacterium phlei: 109 µmol/min/mg [Dhariwal 1987]
pH optimum in Mycolicibacterium phlei: 8.5 [Dhariwal 1987]
pH range in Mycolicibacterium phlei: 6.5-10 [Dhariwal 1987]
Temperature optimum in Mycolicibacterium phlei: 25-30 °C [Dhariwal 1987]

Enzyme: EC 1.1.1.42: isocitrate dehydrogenase (NADP+).
Protein in Nicotiana tabacum: studied in [Galvez 1995, Galvez 1994]; O65853 [McKinnon 2009]
Names used in Nicotiana tabacum: NADP+-dependent isocitrate dehydrogenase [McKinnon 2009]; NADP+-ICDH (belongs to a mutli-isoenzyme family) [McKinnon 2009]
Protein in Bos taurus: studied in [Macfarlane 1977a, Macfarlane 1977b, Farrell 1980]
Protein in Bacillus sp. (in: Bacteria): studied in [Shikata 1988]
Protein in Saccharopolyspora erythraea: CA340 [Alvarado 2003]
Names used in Saccharopolyspora erythraea: ICDH [Alvarado 2003]; NADP+-isocitrate dehydrogenase [Alvarado 2003]
Protein in Plasmodium falciparum: studied in [Wrenger 2003]
Names used in Plasmodium falciparum: ICDH [Wrenger 2003]; isocitrate dehydrogenase [Wrenger 2003]
Protein in Colwellia maris: studied in [Nagai 2020]
Names used in Colwellia maris: IDH [Nagai 2020]; NADP+-dependent isocitrate dehydrogenase [Nagai 2020]
Protein in Thermus thermophilus: studied in [Saiki 1975]; icd (P33197) [Ishii 2008, Kumar 2014]
Names used in Thermus thermophilus: ICDH [Ishii 2008]; NAD+-dependent isocitrate dehydrogenase [Ishii 2008]; IDH [Kumar 2014]; NADP+ dependent isocitrate dehydrogenase [Kumar 2014]
Protein in Phormidium laminosum: studied in [Pardo 1999]
Protein in Aeropyrum pernix: APE_0689.1 (Q9YE81) [Karlström 2010, Steen 2001, Karlström 2005, Jeong 2004]
Names used in Aeropyrum pernix: NADP-IDH [Steen 2001]; IDH [Jeong 2004]
Protein in Bombyx mori: studied in [Miake 1977]
Protein in Thermotoga maritima: TM_1148 (Q9X0N2) [Karlstroem 2006, Steen 2001]
Names used in Thermotoga maritima: NADP-IDH [Steen 2001]; TM1148 [Steen 2001]
Protein in Staphylococcus aureus: idh (D7RIE8) [Prasad 2013, Prasad 2014]
Names used in Staphylococcus aureus: IDH [Prasad 2013]; NADP-dependent isocitrate dehydrogenase [Prasad 2013]; NADP-dependent IDH [Prasad 2014]
Protein in Pseudomonas psychrophila: studied in [Nagai 2020]
Names used in Pseudomonas psychrophila: IDH [Nagai 2020]; NADP+-dependent isocitrate dehydrogenase [Nagai 2020]
Protein in Mycolicibacterium phlei: studied in [Dhariwal 1987]

References:
[Saiki 1975] Saiki, T.; Arima, K. Studies on NADP+-specific isocitrate dehydrogenase from an extreme thermophile, Thermus flavus AT-62 (1975), J. Biochem., 77, 233-240.
[Macfarlane 1977a] Macfarlane, N.; Mathews, B.; Dalziel, K. The purification and properties of NADP-dependent isocitrate dehydrogenase from ox-heart mitochondria (1977), Eur. J. Biochem., 74, 553-559.
[Miake 1977] Miake, F.; Torikata, T.; Koga, K.; Hayashi, K. Isolation and characterization of NADP+-specific isocitrate dehydrogenase from the pupa of Bombyx mori (1977), J. Biochem., 82, 449-454.
[Macfarlane 1977b] Macfarlane, N.; Reynolds, H.; Matthews, B.; Dalziel, K. Purification and molecular properties of NADP-linked isocitrate dehydrogenase from ox heart mitochondria (1977), Biochem. Soc. Trans., 5, 790-793.
[Farrell 1980] Farrell, H.M. Purification and properties of NADP+:isocitrate dehydrogenase from lactating bovine mammary gland (1980), Arch. Biochem. Biophys., 204, 551-559.
[Dhariwal 1987] Dhariwal, K.R.; Venkitasubramanian, T.A. NADP-specific isocitrate dehydrogenase of Mycobacterium phlei ATCC 354: purification and characterization (1987), J. Gen. Microbiol., 133, 2457-2460.
[Shikata 1988] Shikata, S.; Ozaki, K.; Kawai, S.; Ito, S.; Okamoto, K. Purification and characterization of NADP+-linked isocitrate dehydrogenase from an alkalophilic Bacillus (1988), Biochim. Biophys. Acta, 952, 282-289.
[Pardo 1999] Pardo, M.A.; Llama, M.J.; Serra, J.L. Purification, properties and enhanced expression under nitrogen starvation of the NADP+-isocitrate dehydrogenase from the cyanobacterium Phormidium laminosum (1999), Biochim. Biophys. Acta, 1431, 87-96.
[Galvez 1995] Galvez, S.; Hodges, M.; Bismuth, E.; Samson, I.; Teller, S.; Gadal, P. Purification and characterization of a fully active recombinant cytosolic NADP-dependent isocitrate dehydrogenase in Escherichia coli: evidence for a role for the N-terminal region in enzyme activity (1995), Arch. Biochem. Biophys., 323, 164-168.
[Galvez 1994] Galvez, S.; Bismuth, E.; Sarda, C.; Gadal, P. Purification and characterization of chloroplastic NADP-isocitrate dehydrogenase from mixotrophic tobacco cells (1994), Plant Physiol., 105, 593-600.
[Alvarado 2003] Alvarado, A.; Flores, M.E. Characterization and regulation of NADP+-isocitrate dehydrogenase from Saccharopolyspora erythraea (2003), Biotechnol. Lett., 25, 1175-1178.
[Wrenger 2003] Wrenger, C.; Mueller, S. Isocitrate dehydrogenase of Plasmodium falciparum. Energy metabolism or redox control? (2003), Eur. J. Biochem., 270, 1775-1783.
[Karlstroem 2006] Karlstroem, M.; Steen, I.H.; Madern, D.; Fedoey, A.E.; Birkeland, N.K.; Ladenstein, R. The crystal structure of a hyperthermostable subfamily II isocitrate dehydrogenase from Thermotoga maritima (2006), FEBS J., 273, 2851-2868.
[Ishii 2008] Ishii, N.; Umemura, K.; Miyazaki, K. Supramolecular complex formation and crystallization of isocitrate dehydrogenase from Thermus thermophilus HB8: preliminary studies with X-ray crystallography and atomic force microscopy (2008), Biosci. Biotechnol. Biochem., 72, 2369-2376.
[McKinnon 2009] McKinnon, D.J.; Brzezowski, P.; Wilson, K.E.; Gray, G.R. Mitochondrial and chloroplastic targeting signals of NADP+-dependent isocitrate dehydrogenase (2009), Biochem. Cell Biol., 87, 963-974.
[Prasad 2013] Prasad, U.V.; Vasu, D.; Kumar, Y.N.; Kumar, P.S.; Yeswanth, S.; Swarupa, V.; Phaneendra, B.V.; Chaudhary, A.; Sarma, P.V. Cloning, expression and characterization of NADP-dependent isocitrate dehydrogenase from Staphylococcus aureus (2013), Appl. Biochem. Biotechnol., 169, 862-869.
[Karlström 2010] Karlström, M.; Chiaraluce, R.; Giangiacomo, L.; Steen, I.H.; Birkeland, N.K.; Ladenstein, R.; Consalvi, V. Thermodynamic and kinetic stability of a large multi-domain enzyme from the hyperthermophile Aeropyrum pernix (2010), Extremophiles, 14, 213-223.
[Steen 2001] Steen, I.H.; Madern, D.; Karlström, M.; Lien, T.; Ladenstein, R.; Birkeland, N.K. Comparison of isocitrate dehydrogenase from three hyperthermophiles reveals differences in thermostability, cofactor specificity, oligomeric state, and phylogenetic affiliation (2001), J. Biol. Chem., 276, 43924-43931.
[Karlström 2005] Karlström, M.; Stokke, R.; Steen, I.H.; Birkeland, N.K.; Ladenstein, R. Isocitrate dehydrogenase from the hyperthermophile Aeropyrum pernix: X-ray structure analysis of a ternary enzyme-substrate complex and thermal stability (2005), J. Mol. Biol., 345, 559-577.
[Jeong 2004] Jeong, J.J.; Sonoda, T.; Fushinobu, S.; Shoun, H.; Wakagi, T. Crystal structure of isocitrate dehydrogenase from Aeropyrum pernix (2004), Proteins, 55, 1087-1089.
[Kumar 2014] Kumar, S.M.; Pampa, K.J.; Manjula, M.; Abdoh, M.M.; Kunishima, N.; Lokanath, N.K. Crystal structure studies of NADP+ dependent isocitrate dehydrogenase from Thermus thermophilus exhibiting a novel terminal domain (2014), Biochem. Biophys. Res. Commun., 449, 107-113.
[Prasad 2014] Prasad, U.V.; Swarupa, V.; Yeswanth, S.; Kumar, P.S.; Kumar, E.S.; Reddy, K.M.; Kumar, Y.N.; Rani, V.J.; Chaudhary, A.; Sarma, P.V. Structural and functional analysis of Staphylococcus aureus NADP-dependent IDH and its comparison with bacterial and human NADP-dependent IDH (2014), Bioinformation, 10, 81-86.
[Nagai 2020] Nagai, S.; Takada, Y. Analysis of amino acid residues involved in the thermal properties of isocitrate dehydrogenases from a psychrophilic bacterium, Colwellia maris, and a psychrotrophic bacterium, Pseudomonas psychrophila (2020), J. Biosci. Bioeng., 129, 284-290 .